EC 3.2.1.46: galactosylceramidase (BRENDA) (part 2 of 2)
Reaction: a D-galactosyl-N-acylsphingosine + H2O = D-galactose + a ceramide

Protein in Rattus norvegicus: studied in [Kato 1982, Arora 1973]
Natural substrates and products in Rattus norvegicus: D-galactosyl-N-acylsphingosine + H2O -> ? [Kato 1982, Arora 1973]
Substrates and products in Rattus norvegicus: D-galactosyl-N-acylsphingosine + H2O -> D-galactose + N-acylsphingosine [Kato 1982, Arora 1973]; galactocerebroside + H2O -> D-galactose + N-acylceramide [Kato 1982, Arora 1973]; N-stearoyl psychosine + H2O -> D-galactose + N-stearoylsphingosine [Arora 1973]
Inhibitors (-) in Rattus norvegicus: 2-hydroxydecanoyl DL-erythro-3-phenyl-2-amino-1,3-propanediol (2-hydroxy fatty acid amides of phenylaminopropanediol, noncompetitive) [Arora 1973]; 2-hydroxydodecanoyl DL-erythro-3-phenyl-2-amino-1,3-propanediol (2-hydroxy fatty acid amide of phenylaminopropanediol, noncompetitive) [Arora 1973]; 2-hydroxyhexadecanoyl DL-erythro-3-phenyl-2-amino-1,3-propanediol (2-hydroxy fatty acid amides of phenylaminopropanediol, noncompetitive) [Arora 1973]; 2-hydroxyoctadecanoyl DL-erythro-3-phenyl-2-amino-1,3-propanediol (2-hydroxy fatty acid amides of phenylaminopropanediol, noncompetitive) [Arora 1973]; 2-hydroxytetradecanoyl DL-erythro-3-phenyl-2-amino-1,3-propanediol (2-hydroxy fatty acid amides of phenylaminopropanediol, noncompetitive) [Arora 1973]; galactonolactone [Arora 1973]; lactosyl ceramide [Arora 1973]; N-decanoyl psychosine (competitve and noncompetitive) [Arora 1973]; N-dodecanoyl psychosine (competitve and noncompetitive) [Arora 1973]; N-ethyl psychosine (competitve and noncompetitive) [Arora 1973]; N-hexyl psychosine (competitve and noncompetitive) [Arora 1973]; N-octanoyl psychosine (competitve and noncompetitive) [Arora 1973]
Source tissue in Rattus norvegicus: brain [Kato 1982, Arora 1973]; kidney [Kato 1982]; liver [Kato 1982]
Purification in Rattus norvegicus: partially [Arora 1973]

Protein in Macaca mulatta: GALC (O02791) [Luzi 1997]
Natural substrates and products in Macaca mulatta: D-galactosyl-N-acylsphingosine + H2O -> ? [Luzi 1997]
Substrates and products in Macaca mulatta: D-galactosyl-N-acylsphingosine + H2O -> D-galactose + N-acylsphingosine [Luzi 1997]; galactocerebroside + H2O -> D-galactose + N-acylceramide [Luzi 1997]; galactosylceramide + H2O -> D-galactose + N-acylceramide [Luzi 1997]
Source tissue in Macaca mulatta: leukocyte [Luzi 1997]; skin fibroblast (in culture) [Luzi 1997]
Cloning in Macaca mulatta: mutation in Krabbe disease [Luzi 1997]
Application in Macaca mulatta: medicine (enzyme deficiency in globoid cell leucodystrophy or Krabbe disease) [Luzi 1997]

References:
[Kato 1982] Kato, T.; Suzuki, Y. Enzymatic determination of galactosylceramide galactosidase in tissues by NAD cycling (1982), Anal. Biochem., 126, 44-51.
[Arora 1973] Arora, R.C.; Lin, Y.N.; Radin, N.S. The inhibitor-sensitive sites of galactosyl ceramide galactosidase (1973), Arch. Biochem. Biophys., 156, 77-83.
[Luzi 1997] Luzi, P.; Rafi, M.A.; Victoria, T.; Baskin, G.B.; Wenger, D.A. Characterization of the rhesus monkey galactocerebrosidase (GALC) cDNA and gene and identification of the mutation causing globoid cell leukodystrophy (Krabbe disease) in this primate (1997), Genomics, 42, 319-324.